# bifunctional glutamyl/prolyl-tRNA synthetase
KEGG ortholog K14163
Symbol: EPRS
EC: 6.1.1.17, 6.1.1.15

[Reactions catalysed]
ATP + L-Proline + tRNA(Pro) <=> AMP + Diphosphate + L-Prolyl-tRNA(Pro) (R03661)
tRNA(Glu) + L-Glutamate + ATP <=> L-Glutamyl-tRNA(Glu) + Diphosphate + AMP (R05578)

[Pathways]
Porphyrin metabolism (map00860)
Aminoacyl-tRNA biosynthesis (map00970)
Metabolic pathways (map01100)
Biosynthesis of secondary metabolites (map01110)
Microbial metabolism in diverse environments (map01120)
Biosynthesis of cofactors (map01240)

[Diseases]
Hypomyelinating leukodystrophy (H00679)

[Functional classification]
KEGG Orthology (KO) > Brite Hierarchies > Protein families: metabolism > Amino acid related enzymes
KEGG Orthology (KO) > Brite Hierarchies > Protein families: genetic information processing > Transfer RNA biogenesis
Enzymes > 6. Ligases > 6.1  Forming carbon-oxygen bonds > 6.1.1  Ligases forming aminoacyl-tRNA and related compounds > 6.1.1.15  proline---tRNA ligase
Enzymes > 6. Ligases > 6.1  Forming carbon-oxygen bonds > 6.1.1  Ligases forming aminoacyl-tRNA and related compounds > 6.1.1.17  glutamate---tRNA ligase
Amino acid related enzymes > Aminoacyl-tRNA synthetase > Class I (A)
Transfer RNA biogenesis > Eukaryotic type > Aminoacyl-tRNA synthetases (AARSs) > Multi-aminoacyl-tRNA synthetase complex (MSC)
Aminoacyl-tRNA synthetases [br01613.html] > Aminoacyl-tRNA synthetases in prokaryotes and eukaryotes

[Genes in model organisms]
Homo sapiens (human): EPRS1
Mus musculus (house mouse): Eprs1
Drosophila melanogaster (fruit fly): GluProRS
Rattus norvegicus (rat): Eprs1
Danio rerio (zebrafish): eprs1

[Cross-references]
GO: 0004818 0004827

[References]
Cerini C et al. A component of the multisynthetase complex is a multifunctional aminoacyl-tRNA synthetase. EMBO J 10:4267-77 (1991) PMID:1756734
